EC 2.1.1.9: thiol S-methyltransferase (BRENDA) (part 2 of 2)
Reaction: S-adenosyl-L-methionine + a thiol = S-adenosyl-L-homocysteine + a methyl thioether

Protein in Brassica oleracea: cabbage, several functional isoforms [Attieh 2000]; TMT1 (Q93V78), TMT2 (Q93XC4) [Attieh 2002]; studied in [Saini 1995]
Substrates and products in Brassica oleracea: 4,4'-thiobisbenzenethiol + S-adenosyl-L-methionine -> ? + S-adenosyl-L-homocysteine [Attieh 2000]; H2S + S-adenosyl-L-methionine -> methanethiol + S-adenosyl-L-homocysteine [Attieh 2000]; thiocyanate + S-adenosyl-L-methionine -> ? + S-adenosyl-L-homocysteine [Attieh 2000]; thiophenol + S-adenosyl-L-methionine -> S-methylphenylmercaptan + S-adenosyl-L-homocysteine [Attieh 2000]; also methylates iodide at a rate comparable to that for HS- [Saini 1995]; S-adenosyl-L-methionine + HS- -> S-adenosyl-L-homocysteine + CH3SH [Saini 1995]
Inhibitors (-) in Brassica oleracea: cystine (55% inhibition at 10 mM) [Attieh 2000]; iodoacetamide (55% inhibition at 10 mM) [Attieh 2000]; p-hydroxymercuribenzoic acid (95% inhibition at 10 mM, reversed in presence of 20 mM Cys) [Attieh 2000]
Source tissue in Brassica oleracea: leaf (leaf disc and leaf extract) [Saini 1995]
Subunits in Brassica oleracea: x * 30000, SDS-PAGE, recombinant enzyme [Attieh 2002]
Molecular weight in Brassica oleracea: 30000 x * 30000, SDS-PAGE, recombinant enzyme [Attieh 2002]
pH optimum in Brassica oleracea: 8 (form V) [Attieh 2000]
pH range in Brassica oleracea: 5.2-6.4 (form II) [Attieh 2000]; 5.8-7.8 (form III) [Attieh 2000]

Protein in Phaeodactylum tricornutum: PHATRDRAFT_34805 (B7FWR0) [Toda 2011]
Substrates and products in Phaeodactylum tricornutum: S-adenosyl-L-methionine + thiocyanate -> S-adenosyl-L-homocysteine + methyl thiocyanate [Toda 2011]; SH- + S-adenosyl-L-methionine -> CH3SH + S-adenosyl-L-homocysteine [Toda 2011]; thiocyanate + S-adenosyl-L-methionine -> methyl thiocyanate + S-adenosyl-L-homocysteine [Toda 2011]
KM in Phaeodactylum tricornutum: 7.9 mM for thiocyanate (pH 7.0, 30°C) [Toda 2011]; 9.9 mM for SH- (pH 7.0, 30°C) [Toda 2011]
kcat in Phaeodactylum tricornutum: 0.0102 s-1 for thiocyanate (pH 7.0, 30°C) [Toda 2011]; 0.0381 s-1 for SH- (pH 7.0, 30°C) [Toda 2011]
kcat/KM in Phaeodactylum tricornutum: 0.00129 mM-1 s-1 for SCN- (pH 7.0, 30°C) [Toda 2011]; 0.00385 mM-1 s-1 for SH- (pH 7.0, 30°C) [Toda 2011]
Specific activity in Phaeodactylum tricornutum: 0.1043 µmol/min/mg (substrate iodometane, pH 7.0, 30°C) [Toda 2011]
Subunits in Phaeodactylum tricornutum: monomer (1 * 34000, SDS-PAGE, His-tagged protein) [Toda 2011]
Molecular weight in Phaeodactylum tricornutum: 30000 Da (gel filtration, His-tagged protein) [Toda 2011]; 34000 Da (1 * 34000, SDS-PAGE, His-tagged protein) [Toda 2011]
pH optimum in Phaeodactylum tricornutum: 7 (50% activity at pH 6.0 or pH 8.5) [Toda 2011]
Cloning in Phaeodactylum tricornutum: His-tagged protein expressed in Escherichia coli BL21(DE3), together with chaperone-coding genes (plasmid pG-KJE8) [Toda 2011]
Purification in Phaeodactylum tricornutum: immobilized metal ion affinity chromatography (Ni2+) [Toda 2011]
Names used in Phaeodactylum tricornutum: S-adenosyl-L-methionine-dependent halide/thiol methyltransferase [Toda 2011]

Protein in Mus musculus: studied in [Bremer 1961]; high-affinity form and low-affinity form [Otterness 1986]
Substrates and products in Mus musculus: 2-mercaptopropionic acid + S-adenosyl-L-methionine -> S-methyl-2-mercaptopropionic acid + S-adenosyl-L-homocysteine [Bremer 1961]; not: glutathione [Bremer 1961]; not: cysteine [Bremer 1961]; O-methylmercaptoethanol + S-adenosyl-L-methionine -> 2-methoxy-S-methyl-1-thioethane + S-adenosyl-L-homocysteine [Bremer 1961]
Inhibitors (-) in Mus musculus: SKF 525A [Otterness 1986]
KM in Mus musculus: Km of high-affinity form and low-affinity form [Otterness 1986]
Localisation in Mus musculus: microsome [Bremer 1961, Otterness 1986]
Source tissue in Mus musculus: liver [Bremer 1961, Otterness 1986]
pH optimum in Mus musculus: 7.2-8.1 (high-affinity form) [Otterness 1986]; 9.2 (low-affinity form) [Otterness 1986]
Temperature optimum in Mus musculus: 37 °C (assay at) [Bremer 1961]

Protein in Euglena gracilis: studied in [Drotar 1985]
Natural substrates and products in Euglena gracilis: detoxification of xenobiotic thiols [Drotar 1985]
Substrates and products in Euglena gracilis: not: cysteine [Drotar 1985]; pentachlorobenzenethiol + S-adenosyl-L-methionine -> 1,2,3,4,5-pentachloro-6-(methylthio)benzene + S-adenosyl-L-homocysteine [Drotar 1985]
KM in Euglena gracilis: 0.082 mM for Pentachlorobenzenethiol [Drotar 1985]; 0.14 mM for S-adenosyl-L-methionine [Drotar 1985]
Localisation in Euglena gracilis: cytoplasm [Drotar 1985]
Molecular weight in Euglena gracilis: 21000 Da (gel filtration) [Drotar 1985]
pH optimum in Euglena gracilis: 6.5 [Drotar 1985]
Purification in Euglena gracilis: partial [Drotar 1985]

Protein in Zea mays: studied in [Kocsis 2003]
Natural substrates and products in Zea mays: S-adenosyl-L-methionine + a thiol -> S-adenosyl-L-homocysteine + a thioether (enzyme is not essential as methyl donor or as sulfur transport form, enzyme is involved in regulation of the free Met pool and the S-adenosyl-L-methionine level, SMM cycle, overview) [Kocsis 2003]
Substrates and products in Zea mays: S-adenosyl-L-methionine + a thiol -> S-adenosyl-L-homocysteine + a thioether [Kocsis 2003]
Source tissue in Zea mays: leaf [Kocsis 2003]
Variants in Zea mays: constructed insertion mmt null mutant lacks the SMM cycle, but grows and reproduces normally, overview [Kocsis 2003]
Temperature optimum in Zea mays: 25 °C (in vivo assay at) [Kocsis 2003]
Names used in Zea mays: Met S-methyltransferase [Kocsis 2003]; methionine S-methyltransferase [Kocsis 2003]; MMT [Kocsis 2003]

Protein in Oryctolagus cuniculus: studied in [Bremer 1961, Holloway 1980]
Substrates and products in Oryctolagus cuniculus: O-methylmercaptoethanol + S-adenosyl-L-methionine -> 2-methoxy-S-methyl-1-thioethane + S-adenosyl-L-homocysteine [Bremer 1961]
Specific activity in Oryctolagus cuniculus: gas chromatographic method for quantitative assay [Holloway 1980]
Localisation in Oryctolagus cuniculus: microsome [Bremer 1961]
Source tissue in Oryctolagus cuniculus: liver [Bremer 1961, Holloway 1980]
Temperature optimum in Oryctolagus cuniculus: 37 °C (assay at) [Bremer 1961]

Protein in Bos taurus / Cavia porcellus / Ovis aries: studied in [Bremer 1961]
Substrates and products in Bos taurus / Cavia porcellus / Ovis aries: O-methylmercaptoethanol + S-adenosyl-L-methionine -> 2-methoxy-S-methyl-1-thioethane + S-adenosyl-L-homocysteine [Bremer 1961]
Localisation in Bos taurus / Cavia porcellus / Ovis aries: microsome [Bremer 1961]
Source tissue in Bos taurus / Cavia porcellus / Ovis aries: liver [Bremer 1961]
Temperature optimum in Bos taurus / Cavia porcellus / Ovis aries: 37 °C (assay at) [Bremer 1961]

Protein in Gallus gallus: low activity [Bremer 1961]
Substrates and products in Gallus gallus: O-methylmercaptoethanol + S-adenosyl-L-methionine -> 2-methoxy-S-methyl-1-thioethane + S-adenosyl-L-homocysteine [Bremer 1961]
Localisation in Gallus gallus: microsome [Bremer 1961]
Source tissue in Gallus gallus: liver [Bremer 1961]
Temperature optimum in Gallus gallus: 37 °C (assay at) [Bremer 1961]

Protein in Pavlova pinguis: studied in [Ohsawa 2001]
Substrates and products in Pavlova pinguis: the bifunctional enzyme also catalyzes the methylation of iodide and to a lesser extent bromide and chloride [Ohsawa 2001]; S-adenosyl-L-methionine + HS- -> S-adenosyl-L-homocysteine + CH3SH (the enzyme is strictly dependent on S-adenosyl-L-methionine as a methyl donor) [Ohsawa 2001]
Names used in Pavlova pinguis: HMT [Ohsawa 2001]

Protein in Phaeodactylum tricornutum CCAP 1055/1: PHATRDRAFT_34805 (B7FWR0) [Toda 2011]
Substrates and products in Phaeodactylum tricornutum CCAP 1055/1: S-adenosyl-L-methionine + thiocyanate -> S-adenosyl-L-homocysteine + methyl thiocyanate [Toda 2011]; SH- + S-adenosyl-L-methionine -> CH3SH + S-adenosyl-L-homocysteine [Toda 2011]; thiocyanate + S-adenosyl-L-methionine -> methyl thiocyanate + S-adenosyl-L-homocysteine [Toda 2011]

References:
[Bremer 1961] Bremer, J.; Greenberg, D.M. Enzymic methylation of foreign sulfhydryl compounds (1961), Biochim. Biophys. Acta, 46, 217-224.
[Holloway 1980] Holloway, C.J.; Tegtmeier, F.; Brunner, G.; Trautschold, I. Gas chromatographic method for the quantitative assay of alkane thiol S-methyltransferase (1980), J. Chromatogr., 202, 423-429.
[Otterness 1986] Otterness, D.M.; Keith, R.A.; Kerremans, A.L.; Weinshilboum, R.M. Mouse liver thiol methyltransferase. Assay conditions, biochemical properties, and strain variation (1986), Drug Metab. Dispos., 14, 680-688.
[Drotar 1985] Drotar, A.M.; Fall, R. Methylation of xenobiotic thiols by Euglena gracilis: Characterization of a cytoplasmic thiol methyltransferase (1985), Plant Cell Physiol., 26, 847-854.
[Attieh 2000] Attieh, J.; Sparace, S.A.; Saini, H.S. Purification and properties of multiple isoforms of a novel thiol methyltransferase involved in the production of volatile sulfur compounds from Brassica oleracea (2000), Arch. Biochem. Biophys., 380, 257-266.
[Attieh 2002] Attieh, J.; Djiana, R.; Koonjul, P.; Etienne, C.; Sparace, S.A.; Saini, H.S. Cloning and functional expression of two plant thiol methyltransferases: a new class of enzymes involved in the biosynthesis of sulfur volatiles (2002), Plant Mol. Biol., 50, 511-521.
[Kocsis 2003] Kocsis, M.G.; Ranocha, P.; Gage, D.A.; Simon, E.S.; Rhodes, D.; Peel, G.J.; Mellema, S.; Saito, K.; Awazuhara, M.; Li, C.; Meeley, R.B.; Tarczynski, M.C.; Wagner, C.; Hanson, A.D. Insertional inactivation of the methionine S-methyltransferase gene eliminates the S-methylmethionine cycle and increases the methylation ratio (2003), Plant Physiol., 131, 1808-1815.
[Ohsawa 2001] Ohsawa, N.; Tsujita, M.; Morikawa, S.; Itoh, N. Purification and characterization of a monohalomethane-producing enzyme S-adenosyl-L-methionine: halide ion methyltransferase from a marine microalga, Pavlova pinguis (2001), Biosci. Biotechnol. Biochem., 65, 2397-2404.
[Saini 1995] Saini, H.S.; Attieh, J.M.; Hanson, A.D. Biosynthesis of halomethanes and methanethiol by higher plants via a novel methyltransferase reaction (1995), Plant Cell Environ., 18, 1027-1033.
[Toda 2011] Toda, H.; Itoh, N. Isolation and characterization of a gene encoding a S-adenosyl-L-methionine-dependent halide/thiol methyltransferase (HTMT) from the marine diatom Phaeodactylum tricornutum: Biogenic mechanism of CH3I emissions in oceans (2011), Phytochemistry, 72, 337-343.